Pathway figure: Regulation of the TOR pathway
Paper: Regulation of Sensing, Transportation, and Catabolism of Nitrogen Sources in Saccharomyces cerevisiae. Weiping Zhang, et al. Microbiol Mol Biol Rev. 2018 Mar;82(1):e00040-17. PMC5813884, F2
Automatic matches of the figure's words to Homo sapiens gene names (unchecked): SLC6A1, GLYAT, RRAGC, VPS39, RPTOR, MIOS, CRTC1, SEH1L, NPR2, NPR1

Caption: Regulation of the TOR pathway. (A) Upstream of the TOR pathway. The guanine nucleotide-binding status of Gtr1 plays an essential role in the sensing of intracellular amino acids by the TOR pathway. When sufficient levels of amino acids are present in the cytoplasm, this signal transduces through two factors, Vam6/Vps39 and LRS. They induce Gtr1 to recruit four other proteins, Gtr2, Ego1, Ego2, and Ego3, which comprise the EGOC, which activates the TORC1 complex. The GTP-bound format of Gtr1 can physically interact with Tco89 and Kog1, resulting in the inhibition of the TORC1 complex. However, this inhibition can be prevented by leucine starvation. Additionally, the SEACIT, which consists of Iml1, Npr2, and Npr3, inhibits TORC1 activity through an Npr2- and Npr3-dependent transient interaction between Iml1 and Gtr1. Leucine deprivation can promote this kind of transient interaction. Furthermore, the SEACAT activates the TORC1 complex by inhibiting the activity of the SEACIT. (B) Sch9, a downstream effector of the TOR pathway, controls the expression of stress-related genes. The activation of TORC1 promotes the phosphorylation of Sch9, which results in the subsequent phosphorylation of Rim15. Phosphorylated Rim15 is sequestrated in the cytosol, where it prevents Gis1 from activating stress-related genes. (C) The Tap42-PPase complex, another downstream effector of the TOR pathway, controls the expression of NCR-related genes. The activation of the TORC1 complex mediates the phosphorylation of Tap42 under nitrogen repletion conditions. Phosphorylated Tap42 binds with PP2A, along with either one of the regulatory proteins Rrd1 or Rrd2, and localizes on the vacuolar membrane, which facilitates their interaction with the TORC1 complex. The sequestration of the Tap42-PP2A complex on the vacuolar membrane prevents them from dephosphorylating the transcriptional activators Gln3 and Gat1, which prevents them from leaving the cytoplasm. In contrast, the inhibition of the TORC1 complex by nitrogen starvation or rapamycin treatment promotes the dephosphorylation of Tap42 and the release of Tap42-PP2A from the vacuolar membrane. Free Tap42-PP2A leads to the dephosphorylation of Gln3 and Gat1, thereby facilitating their translocation into the nucleus, where they activate NCR genes.
